C5: innate immunity interactions
Curated in InnateDB. Organism: Homo sapiens.

C5 (C5a) physically associates with C5AR1 (physical association). competition binding, epithelial cell, embryonic kidney cell line, PMID 19100624
C5 (C5a) physically associates with C5AR1 (physical association). competition binding, precursor B cell, PMID 12899627
C5 (C5a) physically associates with GPR77 (C5L2) (physical association). competition binding, epithelial cell, embryonic kidney cell line, PMID 19100624
C5 (C5a) physically associates with GPR77 (C5L2) (physical association). competition binding, precursor B cell, PMID 12899627
C5 (C5a) physically associates with GPR77 (C5L2) (physical association). competition binding, precursor B cell, PMID 20044484